Increased, amputations
Key event 591, AOP-Wiki

Level of organisation: Individual
Component: object Amputation, Congenital (C565682), action increased
Upstream events: N/A, hypoxia
Taxa (evidence): Human, rat, mouse

Part of:
- Sodium channel inhibition leading to congenital malformations (AOP 94, as adverse outcome)